Network: HTLV-1 p12 to antigen processing and presentation by MHC class I molecules
KEGG network element N00492, Homo sapiens
Type: Pathogen

Definition
P12 -| (MHCI+B2M)

Steps
1) P12 (p12I) inhibits (MHCI+B2M) ((HLA-A, HLA-B, HLA-C, HLA-E, HLA-F, HLA-G)+B2M).

Perturbants
  K23069 (P12)  p12I; HTLV-1 accessory protein p12I

Genes
  HLA-A; major histocompatibility complex, class I, A (GeneID 3105)
  HLA-B; major histocompatibility complex, class I, B (GeneID 3106)
  HLA-C; major histocompatibility complex, class I, C (GeneID 3107)
  HLA-E; major histocompatibility complex, class I, E (GeneID 3133)
  HLA-F; major histocompatibility complex, class I, F (GeneID 3134)
  HLA-G; major histocompatibility complex, class I, G (GeneID 3135)
  B2M; beta-2-microglobulin (GeneID 567)

Network maps
  MHC presentation (cancer) (nt06229)
  Human T-cell leukemia virus 1 (HTLV-1) (nt06160)

Pathways
  Human T-cell leukemia virus 1 infection (hsa05166)

Diseases
  Adult T-cell leukemia (H00009)

References
  Edwards D et al. Orf-I and orf-II-encoded proteins in HTLV-1 infection and persistence. Viruses 3:861-85 (2011) doi:10.3390/v3060861
  Sinet F. Complex splicing in the human T-cell leukemia virus (HTLV) family of retroviruses: a number of proteins play a key role in the establishment and maintenance of viral infection. BioSciences Master Reviews, July 2013
  Bai XT and Nicot C. Overview on HTLV-1 p12, p8, p30, p13: accomplices in persistent infection and viral pathogenesis. Front Microbiol 3:400 (2012) doi:10.3389/fmicb.2012.00400
